# evolved beta-galactosidase subunit alpha
KEGG ortholog K12111
Symbol: ebgA
EC: 3.2.1.23

Reactions catalysed:
  Lactose + H2O <=> alpha-D-Glucose + D-Galactose (R01678)
  Lactose + H2O <=> D-Glucose + beta-D-Galactose (R06114)

Pathways:
  Galactose metabolism (map00052)
  Other glycan degradation (map00511)
  Metabolic pathways (map01100)

Functional classification:
  Enzymes > 3. Hydrolases > 3.2  Glycosylases > 3.2.1  Glycosidases, i.e. enzymes that hydrolyse O- and S-glycosyl compounds > 3.2.1.23  beta-galactosidase

Genes in model organisms:
  Escherichia coli K-12 MG1655: ebgA

Cross-references:
  COG: COG3250
  GO: 0004565
  CAZy: GH2
